C1b-C2b:*-*:C1y+C6a-C2b+C6a; C1y-C2b:O7x-*:C1b+C2x-C2b+C2b; O7x-O6a:C1y-*:C7x-C6a
KEGG reaction class RC01038 (atom-type changes at the reaction centre, the different atoms and the matched atoms)

Substrate-product pairs:
  cis,cis-Muconate / 2,5-Dihydro-5-oxofuran-2-acetate
  cis,cis-Muconate / (S)-5-Oxo-2,5-dihydrofuran-2-acetate

Reactions:
  2,5-Dihydro-5-oxofuran-2-acetate <=> cis,cis-Muconate (R03959)
  cis,cis-Muconate <=> (S)-5-Oxo-2,5-dihydrofuran-2-acetate (R06989)

Pathways:
  Benzoate degradation (rn00362)
  Metabolic pathways (rn01100)
  Microbial metabolism in diverse environments (rn01120)
  Degradation of aromatic compounds (rn01220)

Orthologs:
  muconate cycloisomerase [EC:5.5.1.1] (K01856)
